Pathway figure: KCC is implicated in atherosclerosis and is a potential therapeutic target for hypertension
Paper: Role of the Cation-Chloride-Cotransporters in Cardiovascular Disease. Nur Farah Meor Azlan, et al. Cells. 2020 Oct;9(10):2293. PMC7602155, F2
Text mining of the figure suggests these Homo sapiens genes: PDGFA, PDGFB, PDGFC, PDGFD, PPA1, NPY4R, NPY4R2, PRKG1, PDGFRB, PDGFRA

Caption: KCC is implicated in atherosclerosis and is a potential therapeutic target for hypertension. Potassium chloride channel (KCC) in vascular cells is regulated via the platelet-derived growth factor (PDGF) and nitric oxide (NO), both of which are implicated in atherosclerosis and vasodilation respectively. PDGF regulates KCC through the dimerization of PDGF receptors (PDGFR) and the subsequent activation of phosphoinositide 3-kinase (PI3K). Through an unknown mechanism, PI3K activates protein phosphatase 1 (PP1) which dephosphorylates and actives KCC. Activation of KCC could enhance the phenotypic switching of vascular smooth muscle cells (VSMCs) into a diseased state. NO regulates KCC via the nitric oxide/cyclic guanosine monophosphate/protein kinase G (NO/cGMP/PKG) pathway. PKG activates PP1 through an unknown mechanism leading to KCC activation and consequent vasodilation. KCC could be a potential therapeutic target for hypertension. Apelin is cardioprotective and a common modulator of both pathways.
